# D-pinitol dehydrogenase
EC 1.1.1.142
Class: Oxidoreductases > Acting on the CH-OH group of donors > With NAD+ or NADP+ as acceptor
Systematic name: 1D-3-O-methyl-chiro-inositol:NADP+ oxidoreductase
Also called: 5D-5-O-methyl-chiro-inositol:NADP+ oxidoreductase

Reaction
- 1D-3-O-methyl-chiro-inositol + NADP+ = 2D-5-O-methyl-2,3,5/4,6-pentahydroxycyclohexanone + NADPH + H+

Reactions in KEGG
- D-Pinitol + NADP+ <=> 2D-5-O-Methyl-2,3,5/4,6-pentahydroxycyclohexanone + NADPH + H+ (R03498)

Substrates
- 1D-3-O-methyl-chiro-inositol; NADP+

Products
- 2D-5-O-methyl-2,3,5/4,6-pentahydroxycyclohexanone; NADPH; H+

History
- EC 1.1.1.142 created 1972

References
- Ruis H and Hoffmann-Ostenhof O. Enzymic epimerization of sequoyitol to D-pinitol in Trifolium incarnatum. Eur J Biochem 7:442-8 (1969) PMID:4389340
